Pathway figure: The Balancing Act of Ribonucleotides in DNA
Paper: The Balancing Act of Ribonucleotides in DNA. Susana M. Cerritelli, et al. Trends Biochem Sci. ;41(5):434-445. PMC4851601, F3

Caption: Leading strand replicase Pol ε (dark green circle associated with PCNA represented as grey oval) incorporates high number of rNMPs that are used as strand discrimination for newly synthesized DNA. In yeast Top1 can cleave rNMPs, although in a minor pathway that is only evident in the absence of RNase H2. Top1 (represented as purple filled oval) cleaves at the 3′-end of the rNMP forming a 2′-3′ cyclic phosphate that creates unligatable ends. A second Top1 cleaving a few nucleotides upstream would generate a gap that could be filled by the replicative polymerase in an error-free manner. In a sequence with a tandem repeat Top1 could induce realignment in a mutagenic way. RNase H2 (represented as three blue circles) cleaves at the 5′-end of the rNMP (red rA) initiating the RER process that includes strand displacement synthesis (represented as green circle associated with PCNA represented as grey oval), flap removal and ligation identical to OF maturation. The nick created in the DNA by RNase H2 at the rNMP can be used by the MMR system (represented as green and yellow ovals) to access mispaired nucleotides in a strand-specific manner. Lagging strand replicase Pol δ (represented as green circle associated with PCNA represented as grey oval) incorporates low number of rNMPs. The discontinuous nature of lagging strand DNA synthesis permits the loading of the MMR system before OF maturation. RER initiated by RNase H2 can occur concomitant with OF processing or independently. Black represents the template strand, blue the newly synthesized DNA and red the RNA primer of OF.
